Organism: Prochlorococcus marinus subsp. pastoris (strain CCMP1986 / NIES-2087 / MED4)

Sub-pathway: AMP from ADP
Step 1 of 1: Adenylate kinase, gene adk (PMM1539), UniProt Q7UZW3, EC 2.7.4.3
  AMP + ATP = 2 ADP [RHEA:12973]
  Location: Cytoplasm
  Evidence for the pathway: by sequence model

Sub-pathway: AMP from adenine
Step 1 of 1: Adenine phosphoribosyltransferase, gene apt (PMM1122), UniProt Q7V0X5, EC 2.4.2.7
  AMP + diphosphate = 5-phospho-alpha-D-ribose 1-diphosphate + adenine [RHEA:16609]
  Location: Cytoplasm

Pathway: AMP biosynthesis via salvage pathway (purine metabolism) in Prochlorococcus marinus subsp. pastoris (strain CCMP1986 / NIES-2087 / MED4).
